Reaction: (+)-sophorol:NADP+ oxidoreductase
KEGG reaction R07747

Equation:
2',7-Dihydroxy-4',5'-methylenedioxyisoflavone + NADPH + H+ <=> (+)-Sophorol + NADP+

Compounds:
* NADPH (C00005, C21H30N7O17P3)
* NADP+ (C00006, C21H29N7O17P3)
* H+ (C00080, H)
* 2',7-Dihydroxy-4',5'-methylenedioxyisoflavone (C16226, C16H10O6)
* (+)-Sophorol (C16227, C16H12O6)

Substrate-product pairs:
* NADPH / NADP+ (RC00001)
* 2',7-Dihydroxy-4',5'-methylenedioxyisoflavone / (+)-Sophorol (RC00805)

Pathways:
* Isoflavonoid biosynthesis (map00943)
* Biosynthesis of secondary metabolites (map01110)

Enzymes:
* 2'-hydroxyisoflavone reductase (EC 1.3.1.45)

Orthologs:
* 2'-hydroxyisoflavone reductase (IFR, K05281)
